Reaction: 4 Semiquinone (MNXM730660) + 2 H2O (WATER) = 4 catechol (MNXM731896) + O2 (MNXM735438)
Not balanced or not checked.

The same reaction in each source database:
- KEGG: Oxygen + 4 Benzenediol <=> 4 Semiquinone + 2 H2O

Names: benzenediol:oxygen oxidoreductase; laccase
EC numbers: 1.10.3.2 (laccase)
Source identifiers: KEGG R00083
MetaNetX MNXR146841
